NOP56: innate immunity interactions
Curated in InnateDB. Organism: Homo sapiens.

- EED interacts with NOP56 (physical association). anti bait coimmunoprecipitation, epithelial cell, prostate gland, PMID 24457600; affinity chromatography technology, PMID 24457600